An enzyme

## Reaction
pentanoyl-CoA + H2O + glyoxylate = 3-propylmalate + CoA

## Reactions in KEGG
3-Propylmalate + CoA <=> Pentanoyl-CoA + H2O + Glyoxylate (R03040)

## Substrates
pentanoyl-CoA; H2O; glyoxylate

## Products
3-propylmalate; CoA

## Pathways
Glyoxylate and dicarboxylate metabolism (map00630)

The enzyme described above: 3-propylmalate synthase
EC 2.3.3.12
Class: Transferases > Acyltransferases > Acyl groups converted into alkyl groups on transfer
Systematic name: pentanoyl-CoA:glyoxylate C-pentanoyltransferase (thioester-hydrolysing, 1-carboxybutyl-forming)
Also called: 3-(n-propyl)-malate synthase; 3-propylmalate glyoxylate-lyase (CoA-pentanoylating); beta-n-propylmalate synthase; n-propylmalate synthase

## History
EC 2.3.3.12 created 1972 as EC 4.1.3.11, transferred 2002 to EC 2.3.3.12

## References
IMAI K et al. N-PROPYLMALATE SYNTHETASE. J Biol Chem 238:3193-8 (1963) PMID:14085361
